EC 3.4.24.56: insulysin (BRENDA) (part 10 of 10)
Reaction: Degradation of insulin, glucagon and other polypeptides. No action on proteins

Protein in Mammalia: studied in [Becker 1995]
Natural substrates and products in Mammalia: insulin + H2O -> ? (implicated in the process of membrane fusion and cell development) [Becker 1995]; insulin + H2O -> ? (insulin degradation) [Becker 1995]; insulin + H2O -> ? (the enzyme may play a general role in hormone metabolism and cellular regulation) [Becker 1995]
Substrates and products in Mammalia: Atrial natriuretic factor + H2O -> ? [Becker 1995]; Glucagon + H2O -> Hydrolyzed glucagon [Becker 1995]; Insulin + H2O -> Hydrolyzed insulin [Becker 1995]; Oxidatively damaged hemoglobin + H2O -> ? [Becker 1995]; Transforming growth factor + H2O -> ? [Becker 1995]
Specific activity in Mammalia: assay methods [Becker 1995]

Protein in Cryptosporidium parvum: cgd6_5510 (Q5CPE7) [Zhang 2019]
Function in Cryptosporidium parvum: physiological function (INS20-19 is involved in the invasion or early developmental process of Cryptosporidium parvum) [Zhang 2019]
Cloning in Cryptosporidium parvum: expression of cgd6_5510 in Escherichia coli [Zhang 2019]
Names used in Cryptosporidium parvum: cgd6_5510 (gene name. cgd6_5510 and cgd6_5520 are fragments of a full gene (cgd6_5520-5510) encoding one insulinase-like protease (INS20-19) that is similar in structure to classic insulinases) [Zhang 2019]; INS20-19 [Zhang 2019]

Protein in Canis lupus familiaris / Cavia porcellus / Frog / Oryctolagus cuniculus: studied in [Mannor 1984]
Substrates and products in Canis lupus familiaris / Cavia porcellus / Frog / Oryctolagus cuniculus: Insulin + H2O -> Hydrolyzed insulin [Mannor 1984]
KM in Canis lupus familiaris / Cavia porcellus / Frog / Oryctolagus cuniculus: no relation between Km and the chemical dissimilarity between bovine insulin and endogenous insulin of the species [Mannor 1984]; 0.00025-0.00065 mM for Insulin (Km is species-dependent) [Mannor 1984]

kcat in Triticum aestivum: 8 s-1 for amyloid beta-peptide1-40 (recombinant wild-type enzyme, pH 7.4, 37°C) [Im 2007]; 20 s-1 for amyloid beta-peptide1-40 (recombinant mutant D426C/K899C, pH 7.4, 37°C) [Im 2007]

Protein in Rattus norvegicus Wistar: Wistar strain [Camberos 2001]

References:
[Becker 1995] Becker, A.B.; Roth, R.A. Insulysin and pitrilysin: insulin-degrading enzymes of mammals and bacteria (1995), Methods Enzymol., 248, 693-703.
[Mannor 1984] Mannor, G.; Movsas, B.; Yalow, R.S. Characterization of insulinase from mammalian and non-mammalian livers (1984), Life Sci., 34, 1341-1345.
[Camberos 2001] Camberos, M.C.; Perez, A.A.; Udrisar, D.P.; Wanderley, M.I.; Cresto, J.C. ATP inhibits insulin-degrading enzyme activity (2001), Exp. Biol. Med., 226, 334-341.
[Im 2007] Im, H.; Manolopoulou, M.; Malito, E.; Shen, Y.; Zhao, J.; Neant-Fery, M.; Sun, C.Y.; Meredith, S.C.; Sisodia, S.S.; Leissring, M.A.; Tang, W.J. Structure of substrate-free human insulin-degrading enzyme (IDE) and biophysical analysis of ATP-induced conformational switch of IDE (2007), J. Biol. Chem., 282, 25453-25463.
[Zhang 2019] Zhang, S.; Wang, Y.; Wu, H.; Li, N.; Jiang, J.; Guo, Y.; Feng, Y.; Xiao, L. Characterization of a species-specific insulinase-like protease in Cryptosporidium parvum (2019), Front. Microbiol., 10, 354 .